Data on one enzyme class from the literature (BRENDA)
Reaction: (2E,6E)-farnesyl diphosphate + H2O = (3S,6E)-nerolidol + diphosphate

Hernandez, I.; Molenaar, D.; Beekwilder, J.; Bouwmeester, H.; van Hylckama Vlieg, J.E. Expression of plant flavor genes in Lactococcus lactis (2007), Appl. Environ. Microbiol., 73, 1544-1552.
Organisms: Fragaria x ananassa
Cloning: expression in Lactococcus lactis and actively expressed using the nisin-induced expression system

Donath, J.; Boland, W. Biosynthesis of acyclic homoterpenes: enzyme selectivity and absolute configuration of the nerolidol precursor (1995), Phytochemistry, 39, 785-790.
Organisms: Phaseolus lunatus, Spathiphyllum wallisii
Substrates and products: (2E,6E)-farnesyl diphosphate + H2O -> (3S,6E)-nerolidol + diphosphate [Phaseolus lunatus, Spathiphyllum wallisii]
Source tissue: leaf [Phaseolus lunatus, Spathiphyllum wallisii]

Aharoni, A.; Giri, A.P.; Verstappen, F.W.; Bertea, C.M.; Sevenier, R.; Sun, Z.; Jongsma, M.A. Schwab, W.; Bouwmeester, H.J.: Gain and loss of fruit flavor compounds produced by wild and cultivated strawberry species (2004), Plant Cell, 16, 3110-3131.
Organisms: Fragaria x ananassa
Natural substrates and products: (2E,6E)-farnesyl diphosphate + H2O -> (3S,6E)-nerolidol + diphosphate
Substrates and products: (2E,6E)-farnesyl diphosphate + H2O -> (3S,6E)-nerolidol + diphosphate (the enzyme also converts geranyl diphosphate to (3S)-linalool, EC 4.2.3.25 (S-linalool synthase))
KM: 0.0081 mM for (2E,6E)-farnesyl diphosphate
Expression: up-regulated (increase in FaNES1 transcript levels during fruit ripening)
Source tissue: fruit (FaNES1 is strongly expressed in cultivated strawberry (octaploid) varieties but hardly expressed at all in wild strawberry species. Increase in FaNES1 transcript levels during fruit ripening); no expression detected in leaf tissue
Cloning: recombinant FaNES1 enzyme produced in Escherichia coli cells is capable of generating both linalool and nerolidol when supplied with geranyl diphosphate or farnesyl diphosphate, respectively

Bouwmeester, H.J.; Verstappen, F.W.; Posthumus, M.A.; Dicke, M. Spider mite-induced (3S)-(E)-nerolidol synthase activity in cucumber and lima bean. The first dedicated step in acyclic C11-homoterpene biosynthesis (1999), Plant Physiol., 121, 173-180.
Organisms: Cucumis sativus, Phaseolus lunatus
Natural substrates and products: (2E,6E)-farnesyl diphosphate + H2O -> (3S,6E)-nerolidol + diphosphate ((3S)-(E)-nerolidol synthase plays an important role in regulating the formation of 4,8-dimethyl-1,3(E),7-nonatriene, a key signal molecule in induced plant defense mediated by the attraction of enemies of herbivores) [Cucumis sativus, Phaseolus lunatus]
Substrates and products: (2E,6E)-farnesyl diphosphate + H2O -> (3S,6E)-nerolidol + diphosphate [Cucumis sativus, Phaseolus lunatus]
Expression: up-regulated (slightly active in uninfested lima bean leaves, and strongly induced by feeding of the two-spotted spider mite (Tetranychus urticae Koch) on both plant species, but not by mechanical wounding) [Phaseolus lunatus]; up-regulated (the enzyme is inactive in uninfested cucumber leaves, and strongly induced by feeding of the two-spotted spider mite (Tetranychus urticae Koch) on both plant species, but not by mechanical wounding) [Cucumis sativus]
Source tissue: leaf (slightly active in uninfested lima bean leaves, and strongly induced by feeding of the two-spotted spider mite (Tetranychus urticae Koch) on both plant species, but not by mechanical wounding) [Phaseolus lunatus]; leaf (the enzyme is inactives in uninfested lima bean leaves, and strongly induced by feeding of the two-spotted spider mite (Tetranychus urticae Koch) on both plant species, but not by mechanical wounding) [Cucumis sativus]

Degenhardt, J.; Gershenzon, J. Demonstration and characterization of (E)-nerolidol synthase from maize: a herbivore-inducible terpene synthase participating in (3E)-4,8-dimethyl-1,3,7-nonatriene biosynthesis (2000), Planta, 210, 815-822.
Organisms: Zea mays
Natural substrates and products: (2E,6E)-farnesyl diphosphate + H2O -> (3S,6E)-nerolidol + diphosphate (biosynthesis of the C11 homoterpene (3E)-4,8-dimethyl-1,3,7-nonatriene)
Substrates and products: (2E,6E)-farnesyl diphosphate + H2O -> (3S,6E)-nerolidol + diphosphate (the enzymer does not form linalool or other metabolites from geranyl diphosphate)
Metals and ions: Co2+ (nerolidol synthase is completely inactive in the absence of added divalent metal ion. Mg2+ is most effective. Co2+ shows 11% of the activity compared to Mg2+); Cu2+ (nerolidol synthase is completely inactive in the absence of added divalent metal ion. Mg2+ is most effective. Cu2+ shows 12% of the activity compared to Mg2+); Mg2+ (nerolidol synthase is completely inactive in the absence of added divalent metal ion. Mg2+ is most effective. Other divalent cations are less effective in supporting catalysis. Metal ions in order of edcreasing efficiency: Mg2+, Mn2+, Co2+, Cu2+, Ni2+, Zn2+. KM-value for Mg2+ is 0.125 mM); Mn2+ (nerolidol synthase is completely inactive in the absence of added divalent metal ion. Mn2+ is half as effective as Mg2+ at 1 mM, inhibits at higher concentrations); Ni2+ (nerolidol synthase is completely inactive in the absence of added divalent metal ion. Mg2+ is most effective. Ni2+ shows 17% of the activity compared to Mg2+)
Inhibitors (-): EDTA (1 mM, activity is fully restored by the addition of Mg2+ to a saturating concentration of 1 mM. Mn2+ is about half as effective as Mg2+ at 1 mM); Mn2+ (activates at 1 mM, inhibits at higher concentrations)
KM: 0.0038 mM for (2E,6E)-farnesyl diphosphate
Source tissue: leaf (leaves fed upon by Spodoptera littoralis)
Molecular weight: 50000 Da (gel filtration)
pH optimum: 6.8
pH range: 6.4-7.2 (50% of maximal activity at pH 6.4 and pH 7.2)
Storage: -80°C, stable for 1 week

Arimura, G.; Garms, S.; Maffei, M.; Bossi, S.; Schulze, B.; Leitner, M.; Mithöfer, A.; Boland, W. Herbivore-induced terpenoid emission in Medicago truncatula: concerted action of jasmonate, ethylene and calcium signaling (2008), Planta, 227, 453-464.
Organisms: Medicago truncatula
Substrates and products: (2E,6E)-farnesyl diphosphate + H2O -> (3S,6E)-nerolidol + diphosphate (MtTPS3 produces linalool at 5% of the rate of (E)-nerolidol. Using geranylgeranyl diphosphate the enzyme fails to produce diterpenoids. The recombinant MtTPS3 generates the diterpene geranyllinalool when supplied with geranylgeranyl diphosphate (65% of the rate of (E)-nerolidol))
Expression: up-regulated (MtTPS3 activity is induced by jasmonic acid ((E)-4,8-dimethyl-1,3,7-nonatriene) and by jasmonic acid + (E)-nerolidol. Feeding Beet armyworm raises the expression level of MtTPS3 in wild-type and skl plants in the same way, but levels of (E)-nerolidol and (E)-4,8-dimethyl-1,3,7-nonatriene formation are higher in wild-type plants, suggesting that ethylene might have a post-transcriptional impact on the MtTPS3 protein)
Cloning: subcloned into the pHis8–3 expression vector and transformed into Escherichia coli BL21-CodonPlus(DE3)

Green, S.A.; Chen, X.; Nieuwenhuizen, N.J.; Matich, A.J.; Wang, M.Y.; Bunn, B.J.; Yauk, Y.K.; Atkinson, R.G. Identification, functional characterization, and regulation of the enzyme responsible for floral (E)-nerolidol biosynthesis in kiwifruit (Actinidia chinensis) (2012), J. Exp. Bot., 63, 1951-1967.
Organisms: Actinidia chinensis
Substrates and products: (2E,6E)-farnesyl diphosphate + H2O -> (3S,6E)-nerolidol + diphosphate (product: predominant enantiomer produced); geranyl diphosphate + H2O -> (S)-linalool + diphosphate (58% of the velocity with (2E,6E)-farnesyl diphosphate); geranylgeranyl diphosphate + H2O -> (E,E)-geranyllinalool + diphosphate (10% of the velocity with (2E,6E)-farnesyl diphosphate); no substrate: dimethylallyl diphosphate
Metals and ions: Mg2+ (Km value 0.117 mM); Mn2+ (Km value 0.014 mM)
KM: 0.0008 mM for (2E,6E)-farnesyl diphosphate (pH 7.5, 22°C, presence of Mg2+); 0.0019 mM for geranyl diphosphate (pH 7.5, 22°C, presence of Mg2+)
kcat: 0.03 s-1 for geranyl diphosphate (pH 7.5, 22°C, presence of Mn2+); 0.13 s-1 for geranyl diphosphate (pH 7.5, 22°C, presence of Mg2+); 0.24 s-1 for (2E,6E)-farnesyl diphosphate (pH 7.5, 22°C, presence of Mg2+)
kcat/KM: 69 mM-1 s-1 for geranyl diphosphate (pH 7.5, 22°C, presence of Mg2+); 300 mM-1 s-1 for (2E,6E)-farnesyl diphosphate (pH 7.5, 22°C, presence of Mg2+)
Expression: peak expression of enzyme correlates with peak (E)-nerolidol, but not linalool accumulation in flowers
Localisation: cytoplasm
Source tissue: flower
Subunits: x * 65400, calculated
Molecular weight: 65400 Da (x * 65400, calculated)

Houshyani, B.; Assareh, M.; Busquets, A.; Ferrer, A.; Bouwmeester, H.J.; Kappers, I.F. Three-step pathway engineering results in more incidence rate and higher emission of nerolidol and improved attraction of Diadegma semiclausum (2013), Metab. Eng., 15, 88-97.
Organisms: Fragaria x ananassa
Function: physiological function (introduction of the mitochondrial nerolidol synthase gene to Arabidopsis thaliana mediates de novo emission of (E)-nerolidol and linalool. Co-expression of the nerolidol synthase FPS1 and cytosolic 3-hydroxy-3-methylglutaryl coenzyme A reductase 1 increases the number of emitting transgenic plants (incidence rate) and the emission rate of both volatiles. No association between the emission rate of transgenic volatiles and their growth inhibitory effect can be established.(E)-Nerolidol is to a large extent metabolized to non-volatile conjugates)
Application: agriculture (introduction of the mitochondrial nerolidol synthase gene to Arabidopsis thaliana mediates de novo emission of (E)-nerolidol and linalool. Co-expression of the nerolidol synthase FPS1 and cytosolic 3-hydroxy-3-methylglutaryl coenzyme A reductase 1 increases the number of emitting transgenic plants (incidence rate) and the emission rate of both volatiles. No association between the emission rate of transgenic volatiles and their growth inhibitory effect can be established.(E)-Nerolidol is to a large extent metabolized to non-volatile conjugates)

Li, F.; Li, W.; Lin, Y.; Pickett, J.; Birkett, M.; Wu, K.; Wang, G.; Zhou, J. Expression of lima bean terpene synthases in rice enhances recruitment of a beneficial enemy of a major rice pest (2017), Plant Cell Environ., 41, 111-120 .
Organisms: Phaseolus lunatus
Natural substrates and products: farnesyl diphosphate + H2O -> (E)-nerolidol + diphosphate; geranyl diphosphate + H2O -> (3S)-linalool + diphosphate; geranylgeranyl diphosphate + H2O -> (6E,10E)-geranyllinalool + diphosphate; enzyme PlTPS3 is able to convert GPP to linalool, and FPP to (E)-nerolidol, but PlTPS3 is unable to convert GGPP to (E,E)-geranyllinalool, no detection of TMTT; enzyme PlTPS4 is able to produce linalool, (E)-nerolidol, and (E,E)-geranyllinalool via GPP, FPP and GGPP, respectively
Substrates and products: no activity with geranylgeranyl diphosphate
Cofactors: NADPH
Function: evolution (PlTP3 is, from a phylogenetic perspective, an ancestor monolineage member in the TPS-g subfamily); physiological function (enzyme Pltps3 is involved in the biosynthesis of homoterpenes (also known as tetranorterpenes), i.e. (S)-linalool (EC 4.3.2.25) and the C11 homoterpene (E)-4,8-dimethyl-1,3,7-nonatriene (DMNT). PlTPS3 can discriminate GGPP from GPP and FPP, and is a specific terpene synthase, TPS, involved in DMNT biosynthesis in Phaseolus lunatus); physiological function (enzyme Pltps3 is involved in the biosynthesis of homoterpenes (also known as tetranorterpenes), i.e. (S)-linalool, the C11 homoterpene (E)-4,8-dimethyl-1,3,7-nonatriene (DMNT), and the C16 homoterpene (E,E)-4,8,12-trimethyl-1,3,7,11-tridecatetraene (TMTT), via production of the precursors linalool, (E)-nerolidol, and (E,E)-geranyllinalool from GPP, FPP and GGPP, respectively)
Expression: up-regulated (treatment with either the elicitor alamethicin or spider mites, Tetranychus cinnabarinus, induces the expression of gene Pltps3); up-regulated (treatment with either the elicitor alamethicin or spider mites, Tetranychus cinnabarinus, induces the expression of gene Pltps4)
Cloning: gene Pltps3, DNA and amino acid sequence determination and analysis, phylogenetic tree of terpene synthases (TPSs), recombinant expression in Oryza sativa ssp. japonica var. ZH11 plants using transformation method via Agrobacterium tumefaciens strain EHA105, real-time quantitative PCR enzyme expression analysis, transgenic rice expressing Pltps3 emitted significantly more (S)-linalool and (3E)-4,8-dimethylnona-1,3,7-triene (DMNT) than wild-type plants, recombinant expression in Escherichia coli strain BL21(DE3); gene Pltps4, DNA and amino acid sequence determination and analysis, phylogenetic tree of terpene synthases (TPSs), recombinant expression in Oryza sativa ssp. japonica var. ZH11 plants using transformation method via Agrobacterium tumefaciens strain EHA105, real-time quantitative PCR enzyme expression analysis, transgenic rice expressing Pltps4 produces (S)-linalool, (E)-4,8-dimethyl-1,3,7-nonatriene (DMNT) and (E,E)-4,8,12-trimethyl-1,3,7,11-tridecatetraene (TMTT), recombinant expression in Escherichia coli strain BL21(DE3)
Purification: recombinant enzyme from Escherichia coli strain BL21(DE3)

Andrade, P.; Manzano, D.; Ramirez-Estrada, K.; Caudepon, D.; Arro, M.; Ferrer, A.; Phillips, M.A. Nerolidol production in agroinfiltrated tobacco Impact of protein stability and membrane targeting of strawberry (Fragraria ananassa) nerolidol synthase1 (2018), Plant Sci., 267, 112-123 .
Organisms: Fragaria x ananassa
Natural substrates and products: (2E,6E)-farnesyl diphosphate + H2O -> (3S,6E)-nerolidol + diphosphate
Localisation: cytosol; endoplasmic reticulum
Subunits: x * 87300, tagged with green fluorescent protein, SDS-PAGE
Cloning: expressed in Nicotiana benthamiana

Enzyme: EC 4.2.3.48: (3S,6E)-nerolidol synthase.
Class: Lyases > Carbon-oxygen lyases > Acting on phosphates
Synonyms: (3S)-(E)-nerolidol synthase, FaNES, FaNES1, linalool/nerolidol synthase, MtTPS3, nerolidol/geranyl linalool synthase, NES1, TPS1, TPS3
KEGG pathways: Biosynthesis of secondary metabolites; Monoterpenoid biosynthesis; Sesquiterpenoid and triterpenoid biosynthesis
MetaCyc pathways: (3E)-4,8-dimethylnona-1,3,7-triene biosynthesis I; (3S)-linalool biosynthesis; (E,E)-4,8,12-trimethyltrideca-1,3,7,11-tetraene biosynthesis
Hernandez 2007, Names used: FaNES; linalool/nerolidol synthase
Aharoni 2004, Names used: FaNES1
Bouwmeester 1999, Protein: cv. Sieva [Phaseolus lunatus]
Bouwmeester 1999, Names used: (3S)-(E)-nerolidol synthase [Cucumis sativus, Phaseolus lunatus]
Degenhardt 2000, Protein: cv. Delprim
Arimura 2008, Protein: MTR_4g092010 (Q5UB06) (wild-type cv. Jemalong)
Arimura 2008, Names used: MtTPS3; nerolidol/geranyl linalool synthase
Green 2012, Protein: NES1 (H9M5U5)
Green 2012, Names used: NES1
Houshyani 2013, Protein: P0CV94
Houshyani 2013, Names used: NES1
Li 2017, Protein: A0A1W5VLZ8, A0A1W5VM12 (A0A1W5VLZ8: cv. Sieva; A0A1W5VM12: cv. Sieva)
Li 2017, Names used: Pltps3; Pltps4; TPS3; TPS4
Andrade 2018, Protein: P0CV94
Andrade 2018, Names used: linalool/nerolidol synthase; nerolidol synthase 1; NES1